Leveraging American College of Obstetricians and Gynecologists Guidelines for Point-of-Care Decision Support in Obstetrics
Leveraging American College of Obstetricians and Gynecologists Guidelines for Point-of-Care Decision Support in Obstetrics. Brittany H. Sanford, et al. Appl Clin Inform. 2021 Aug;12(4):800-807. PMC8410237, F1

This pathway demonstrates the management of a woman with Rh negative blood who is postpartum. The pathway launches when a pregnancy ends and the woman enters the postpartum period (green circle). The first action the provider must make is providing education about Rh negative disease in pregnancy (gold rectangle). Then, the provider must simultaneously check the neonate's blood for Rh and determine whether the woman is already sensitized (diamond with plus sign, followed by two gold rectangles). If the neonate is Rh negative or the woman is sensitized, the pathway ends (red circle). If the neonate is Rh positive and the woman is not sensitized, Rh immunoglobulin is ordered and administered, and then the pathway ends (red circle).
